Biosynthesis of Xenorceptide in Xenorhabdus  nematophila  ATCC 19061

Organism: Xenorhabdus  nematophila  ATCC 19061 (NCBI taxon 406817)
Biosynthetic class: ribosomal, RiPP (RiPP type other; Triceptide family (Nat Prod Rep, https://doi.org/10.1039/D3NP00030C); precursor peptide CBJ92523, core MSKLQREIAANKAQLSHEDKKKTQHKELVDSLLDTVSGGWINAFGNWERAFH)
Locus: FN667742.1, positions 4305284-4310959. Evidence linking the locus to the compound: Heterologous expression [doi:10.1038/s41557-020-0519-z]; Heterologous expression [doi:10.1021/acschembio.3c00782]
Annotation: completeness complete, quality high, entry retired (validation failed).

Compounds
Xenorceptide: class Macrocyclic; moieties C-C cross-link; SMILES N[C@H](C(N[C@H]1[C@H](CC)C)=O)CC2=CNC3=C2C=CC(C(C(N)=O)[C@@H](C(N[C@@H](C)C(N[C@H](C(NC4)=O)CC5=CC=C([C@H](C(N)=O)[C@@H](C(N[C@H](C(N[C@H]6CCC(O)=O)=O)CC7=CNC8=C7C=CC([C@H](CCNC(N)=N)[C@@H](C(N[C@@H](C)C(N[C@@H](CC9=CC=CC=C9)C(N[C@@H](CC%10=CN=CN%10)C(O)=O)=O)=O)=O)NC6=O)=C8)=O)NC4=O)C=C5)=O)=O)NC1=O)=C3; structure evidence: NMR [doi:10.1038/s41557-020-0519-z]; MS/MS [doi:10.1038/s41557-020-0519-z]; Chemical derivatisation [doi:10.1038/s41557-020-0519-z]; MS/MS [doi:10.1021/acschembio.3c00782]

Annotated genes
XncA (CBJ92523.1): precursor peptide
XncB (CBJ92524.1): radical SAM
XncC (CBJ92525.1): peptidase
XncD (CBJ92526.1): transporter
XncE (CBJ92527.1): Peptidase-transporter
CBJ92523: precursor

Enzyme order: XncA -> XncB -> [XncC+XncD+XncE] => Xenorceptide (N[C@H](C(N[C@H]1[C@H](CC)C)=O)CC2=CNC3=C2C=CC(C(C(N)=O)[C@@H](C(N[C@@H](C)C(N[C@H](C(NC4)=O)CC5=CC=C([C@H](C(N)=O)[C@@H](C(N[C@H](C(N[C@H]6CCC(O)=O)=O)CC7=CNC8=C7C=CC([C@H](CCNC(N)=N)[C@@H](C(N[C@@H](C)C(N[C@@H](CC9=CC=CC=C9)C(N[C@@H](CC%10=CN=CN%10)C(O)=O)=O)=O)=O)NC6=O)=C8)=O)NC4=O)C=C5)=O)=O)NC1=O)=C3) (makes a precursor) [doi:10.1038/s41557-020-0519-z]

References: doi:10.1038/s41557-020-0519-z, doi:10.1021/acschembio.3c00782